MNXR104317: Selanocystathionine beta-synthase

Reaction: L-selenocystathionine + H2O = L-selenohomocysteine + L-serine
Mass and charge balanced.
Compounds:
- L-selenocystathionine (MNXM731932; chebi:62226), C7H14N2O4Se, charge 0, SMILES [NH3+][C@@H](CC[Se]C[C@H]([NH3+])C(=O)[O-])C(=O)[O-]
- H2O (WATER; mnx:WATER), H2O, charge 0, SMILES [H]O[H]
- L-selenohomocysteine (MNXM733066; chebi:84850), C4H9NO2Se, charge 0, SMILES [NH3+][C@@H](CC[SeH])C(=O)[O-]
- L-serine (MNXM737787; chebi:33384), C3H7NO3, charge 0, SMILES [NH3+][C@@H](CO)C(=O)[O-]
EC numbers: 4.2.1.22 (cystathionine beta-synthase)

The same reaction in each source database:
- BiGG SELCYSTS (Selanocystathionine beta-synthase): H2O H2O + Selenocystathionine = L-Serine + Selenohomocysteine
- KEGG R04942 (L-serine hydro-lyase (adding homocysteine)): L-Serine + Selenohomocysteine <=> L-Selenocystathionine + H2O
- ModelSEED rxn03380 (L-Serine hydro-lyase (adding homocysteine); R04942): L-Serine + Selenohomocysteine = H2O + Selenocystathionine
- VMH SELCYSTS: L-serine + Selenohomocysteine => Water + Selenocystathionine
